# Module M4: protein folding

Organism: Pseudomonas aeruginosa PAO1
Source: Abasy Atlas
Method: natural decomposition of the regulatory network into locally independent modules

Genes:
- PA3808
- PA4615
- fdx: (2Fe-2S) ferredoxin
- hscA: chaperone protein HscA
- hscB: co-chaperone HscB
- iscA: iron-binding protein IscA
- iscR: IscR protein
- iscS: cysteine desulfurase
- iscU: scaffold protein
- nfuA: hypothetical protein

Enriched processes: protein folding (GO:0006457, q = 3.1e-02); iron-sulfur cluster assembly (GO:0016226, q = 6.4e-07)
